MNXR195333: (4S)-limonene synthase

Reaction: 3S-Linalyl diphosphate = diphosphate + (4S)-limonene
Not balanced or not checked.
Compounds:
- 3S-Linalyl diphosphate (MNXM1137620; sabiorkM:32549)
- diphosphate (MNXM11; chebi:33019), HO7P2, charge -3, SMILES [H]OP(=O)([O-])OP(=O)([O-])[O-]
- (4S)-limonene (MNXM1372148; chebi:15383), C10H16, charge 0, SMILES C=C(C)[C@@H]1CC=C(C)CC1
EC numbers: 4.2.3.16 ((4S)-limonene synthase)

The same reaction in each source database:
- SABIO-RK 15981: 3S-Linalyl diphosphate = Diphosphate + (-)-Limonene
